slc34a2b (ZFIN:ZDB-GENE-030709-1)
Organism: Danio rerio
Type: Gene Ontology causal activity model

Annotated activities:
- slc34a2b acts causally upstream of or within phosphate ion transport [direct assay: PMID 12488247]
- slc34a2b has sodium:phosphate symporter activity [direct assay: PMID 12488247, PMID 27784684]
Other statements:
- slc34a2b (located in apical plasma membrane) [direct assay: PMID 12488247]
- slc34a2b (located in plasma membrane) [sequence similarity: PMID 27784684]